Reaction: 3-hydroxy-(5Z,8Z,11Z,14Z,17Z)-eicosapentaenoyl-CoA (MNXM1091784) + NAD(+) (MNXM8) = 3-oxo-(5Z,8Z,11Z,14Z,17Z)-eicosapentaenoyl-CoA (MNXM1091875) + NADH (MNXM10)
Not balanced or not checked.
Compounds:
- 3-hydroxy-(5Z,8Z,11Z,14Z,17Z)-eicosapentaenoyl-CoA (MNXM1091784; biggM:3heico58111417coa)
- NAD(+) (MNXM8; chebi:57540), C21H26N7O14P2, charge -1, SMILES NC(=O)C1=CC=C[N+]([C@@H]2O[C@H](COP(=O)([O-])OP(=O)([O-])OC[C@H]3O[C@@H](N4C=NC5=C4N=CN=C5N)[C@H](O)[C@@H]3O)[C@@H](O)[C@H]2O)=C1
- 3-oxo-(5Z,8Z,11Z,14Z,17Z)-eicosapentaenoyl-CoA (MNXM1091875; biggM:3oeico58111417coa)
- NADH (MNXM10; chebi:57945), C21H27N7O14P2, charge -2, SMILES NC(=O)C1=CN([C@@H]2O[C@H](COP(=O)([O-])OP(=O)([O-])OC[C@H]3O[C@@H](N4C=NC5=C4N=CN=C5N)[C@H](O)[C@@H]3O)[C@@H](O)[C@H]2O)C=CC1

The same reaction in each source database:
- BiGG: H+ + Nicotinamide adenine dinucleotide - reduced + 3-oxo-(5Z,8Z,11Z,14Z,17Z)-eicosapentaenoyl-CoA = Nicotinamide adenine dinucleotide + 3-hydroxy-(5Z,8Z,11Z,14Z,17Z)-eicosapentaenoyl-CoA

Names: 3-hydroxacyl-CoA dehydrogenase (20:5 3-hydroxy-(5Z,8Z,11Z,14Z,17Z))

Source identifiers: BiGG HADH205_3H5Z8Z11Z14Z17Z_x
MetaNetX MNXR158058
